# Lrrc8e
Organism: Mus musculus
Protein name: Volume-regulated anion channel subunit LRRC8E

Ligands in cell-cell communication lists:
Arachidonic acid: listed by MEBOCOST; metabolite channel